Ortholog: oxygen-independent coproporphyrinogen III oxidase
KEGG ortholog K02495
Symbol: hemN, hemZ
EC: 1.3.98.3

[Reactions catalysed]
Coproporphyrinogen III + 2 S-Adenosyl-L-methionine <=> Protoporphyrinogen IX + 2 CO2 + 2 L-Methionine + 2 5'-Deoxyadenosine (R06895)

[Pathways]
Porphyrin metabolism (map00860)
Metabolic pathways (map01100)
Biosynthesis of secondary metabolites (map01110)
Biosynthesis of cofactors (map01240)

[Modules]
Heme biosynthesis, plants and bacteria, glutamate => heme (M00121)

[Functional classification]
Enzymes > 1. Oxidoreductases > 1.3  Acting on the CH-CH group of donors > 1.3.98  With other, known, physiological acceptors > 1.3.98.3  coproporphyrinogen dehydrogenase

[Genes in model organisms]
Escherichia coli K-12 MG1655: hemN
Bacillus subtilis subsp. subtilis 168: hemZ, hemN
Pseudomonas aeruginosa PAO1: hemN
Synechocystis sp. PCC 6803: hemN

[Cross-references]
COG: COG0635
GO: 0051989

[References]
Layer G et al. Oxygen-independent coproporphyrinogen-III oxidase HemN from Escherichia coli. J Biol Chem 277:34136-42 (2002) doi:10.1074/jbc.M205247200
